Curated chemical-gene interactions, Comparative Toxicogenomics Database (part 11 of 14)
Organism: Mus musculus

- PPARA protein promotes the reaction [the compound results in decreased expression of PIM3 mRNA] (PMID 19850644)
- [the compound binds to and results in increased activity of PPARA protein] which results in decreased expression of PINK1 mRNA (PMID 19710929)
- [the compound binds to and results in increased activity of PPARA protein] which results in increased expression of PIP4K2B mRNA (PMID 19710929)
- [the compound binds to and results in increased activity of PPARA protein] which results in decreased expression of PIR mRNA (PMID 19710929)
- PPARA protein promotes the reaction [the compound results in decreased expression of PKD2 mRNA] (PMID 20059764)
- [the compound co-treated with PPARA] results in decreased expression of PKLR mRNA (PMID 20813756)
- the compound inhibits the reaction [Ethanol results in increased expression of PKLR mRNA] (PMID 18620774)
- PPARA protein promotes the reaction [the compound results in decreased expression of PKLR mRNA] (PMID 20059764)
- [the compound co-treated with PPARA] results in increased expression of PKNOX2 mRNA (PMID 20813756)
- [the compound binds to and results in increased activity of PPARA protein] which results in decreased expression of PLA1A mRNA (PMID 19710929)
- PPARA protein affects the reaction [the compound results in decreased expression of PLA1A mRNA] (PMID 17321000)
- [the compound binds to and results in increased activity of PPARA protein] which results in increased expression of PLA2G4B mRNA (PMID 19710929)
- PPARA protein promotes the reaction [the compound results in decreased expression of PLA2G6 mRNA] (PMID 19850644)
- PPARA protein promotes the reaction [the compound results in increased expression of PLA2G6 mRNA] (PMID 20059764)
- PPARA protein promotes the reaction [the compound results in increased expression of PLA2G7 mRNA] (PMID 17950772, 20059764)
- [the compound binds to and results in increased activity of PPARA protein] which results in decreased expression of PLAAT5 mRNA (PMID 19710929)
- [the compound binds to and results in increased activity of PPARA protein] which results in increased expression of PLAT mRNA (PMID 19710929)
- [the compound co-treated with PPARA] results in increased expression of PLAT mRNA (PMID 20813756)
- [the compound binds to and results in increased activity of PPARA protein] which results in increased expression of PLBD1 mRNA (PMID 19710929)
- [the compound binds to and results in increased activity of PPARA protein] which results in decreased expression of PLCE1 mRNA (PMID 19710929)
- PPARA protein promotes the reaction [the compound results in increased expression of PLCL2 mRNA] (PMID 17950772)
- [the compound binds to and results in increased activity of PPARA protein] which results in decreased expression of PLD1 mRNA (PMID 19710929)
- [the compound co-treated with PPARA] results in increased expression of PLEKHH1 mRNA (PMID 20813756)
- [the compound binds to and results in increased activity of PPARA protein] which results in decreased expression of PLG mRNA (PMID 19710929)
- [the compound co-treated with PPARA] results in decreased expression of PLG mRNA (PMID 20813756)
- [the compound binds to and results in increased activity of PPARA protein] which results in increased expression of PLIN2 mRNA (PMID 19710929)
- [the compound co-treated with PPARA] results in increased expression of PLIN2 mRNA (PMID 20813756)
- PPARA protein affects the reaction [the compound results in increased expression of PLIN2 mRNA] (PMID 16282640, 16489205)
- PPARA protein affects the reaction [the compound results in increased expression of PLIN2 protein] (PMID 16282640)
- PPARA protein promotes the reaction [the compound results in increased expression of PLIN2 mRNA] (PMID 20059764)
- PPARGC1B protein inhibits the reaction [the compound results in increased expression of PLIN2 mRNA] (PMID 17932310)
- [the compound binds to and results in increased activity of PPARA protein] which results in increased expression of PLIN5 mRNA (PMID 19710929)
- PPARA protein promotes the reaction [the compound results in increased expression of PLK1 mRNA] (PMID 17950772)
- [the compound binds to and results in increased activity of PPARA protein] which results in increased expression of PLLP mRNA (PMID 19710929)
- [the compound binds to and results in increased activity of PPARA protein] which results in decreased expression of PLPP3 mRNA (PMID 19710929)
- [the compound binds to and results in increased activity of PPARA protein] which results in increased expression of PLPP6 mRNA (PMID 19710929)
- PPARA protein promotes the reaction [the compound results in increased expression of PLTP mRNA] (PMID 20059764)
- [the compound binds to and results in increased activity of PPARA protein] which results in increased expression of PLVAP mRNA (PMID 19710929)
- [the compound binds to and results in increased activity of PPARA protein] which results in decreased expression of PLXNB1 mRNA (PMID 19710929)
- [the compound co-treated with PPARA] results in decreased expression of PLXNB1 mRNA (PMID 20813756)
- [the compound co-treated with PPARA] results in increased expression of PMM1 mRNA (PMID 20813756)
- PPARA protein promotes the reaction [the compound results in increased expression of PMM1 mRNA] (PMID 20059764)
- PPARA protein promotes the reaction [the compound results in decreased expression of PMS1 mRNA] (PMID 17950772)
- PPARA protein promotes the reaction [the compound results in increased expression of PMVK mRNA] (PMID 17950772, 18467677)
- [the compound co-treated with PPARA] results in increased expression of PNLIPRP1 mRNA (PMID 20813756)
- PPARA protein promotes the reaction [the compound results in increased expression of PNLIPRP1 mRNA] (PMID 17950772)
- [the compound binds to and results in increased activity of PPARA protein] which results in increased expression of PNLIPRP2 mRNA (PMID 19710929)
- [the compound binds to and results in increased activity of PPARA protein] which results in increased expression of PNMA8B mRNA (PMID 19710929)
- [the compound binds to and results in increased activity of PPARA protein] which results in increased expression of PNOC mRNA (PMID 19710929)
- [the compound co-treated with PPARA] results in increased expression of PNPLA2 mRNA (PMID 20813756)
- the compound inhibits the reaction [PNPLA2 gene mutant form results in decreased expression of PPARGC1A mRNA] (PMID 25285770)
- the compound inhibits the reaction [PNPLA2 gene mutant form results in decreased expression of TFAM mRNA] (PMID 25285770)
- the compound inhibits the reaction [PNPLA2 gene mutant form results in increased expression of RELA protein] (PMID 25285770)
- the compound inhibits the reaction [PNPLA2 gene mutant form results in increased expression of RELA protein modified form] (PMID 25285770)
- the compound inhibits the reaction [PNPLA2 gene mutant form results in increased expression of TNF mRNA] (PMID 25285770)
- [the compound binds to and results in increased activity of PPARA protein] which results in decreased expression of PNPLA7 mRNA (PMID 19710929)
- [the compound binds to and results in increased activity of PPARA protein] which results in increased expression of PNPLA8 mRNA (PMID 19710929)
- [the compound binds to and results in increased activity of PPARA protein] which results in decreased expression of POGLUT1 mRNA (PMID 19710929)
- PPARA protein promotes the reaction [the compound results in increased expression of POLD2 mRNA] (PMID 17950772)
- PPARA protein promotes the reaction [the compound results in increased expression of POLE mRNA] (PMID 17950772)
- PPARA protein promotes the reaction [the compound results in increased expression of POLE2 mRNA] (PMID 17950772)
- [the compound binds to and results in increased activity of PPARA protein] which results in increased expression of POLG mRNA (PMID 19710929)
- [the compound binds to and results in increased activity of PPARA protein] which results in decreased expression of POLI mRNA (PMID 19710929)
- [the compound binds to and results in increased activity of PPARA protein] which results in increased expression of POLM mRNA (PMID 19710929)
- [the compound binds to and results in increased activity of PPARA protein] which results in increased expression of POLR1B mRNA (PMID 19710929)
- [the compound binds to and results in increased activity of PPARA protein] which results in increased expression of POLR3G mRNA (PMID 19710929)
- [the compound binds to and results in increased activity of PPARA protein] which results in decreased expression of POPDC3 mRNA (PMID 19710929)
- PPARA protein promotes the reaction [the compound results in decreased expression of POR mRNA] (PMID 19850644)
- [the compound binds to and results in increased activity of PPARA protein] which results in increased expression of POU3F4 mRNA (PMID 19710929)
- [the compound binds to and results in increased activity of PPARA protein] which results in increased expression of POU4F2 mRNA (PMID 19710929)
- Drugs, Chinese Herbal inhibits the reaction [the compound results in increased activity of PPARA protein] (PMID 16297877)
- Drugs, Chinese Herbal inhibits the reaction [the compound results in increased expression of PPARA mRNA] (PMID 16297877)
- ginsenoside Rf inhibits the reaction [the compound results in increased activity of PPARA protein] (PMID 16297877)
- ginsenoside Rf inhibits the reaction [the compound results in increased expression of PPARA mRNA] (PMID 16297877)
- Ginsenosides inhibits the reaction [the compound results in increased activity of PPARA protein] (PMID 16297877)
- Ginsenosides inhibits the reaction [the compound results in increased expression of PPARA mRNA] (PMID 16297877)
- Lipopolysaccharides inhibits the reaction [the compound results in increased expression of PPARA mRNA] (PMID 21300114)
- the compound affects the reaction [PPARA protein affects the susceptibility to Cadmium] (PMID 15375163)
- the compound affects the reaction [PPARA protein affects the susceptibility to Paraquat] (PMID 15375163)
- the compound binds to and results in increased activity of PPARA protein (PMID 11798191, 15968640, 17084873)
- [the compound binds to and results in increased activity of PPARA protein] affects the reaction [Glucose affects the abundance of Calcium] (PMID 19017711)
- [the compound binds to and results in increased activity of PPARA protein] inhibits the reaction [Lipopolysaccharides results in increased expression of TNF protein] (PMID 18653653)
- [the compound binds to and results in increased activity of PPARA protein] which affects the abundance of Fatty Acids, Nonesterified (PMID 18356826)
- [the compound binds to and results in increased activity of PPARA protein] which affects the abundance of Triglycerides (PMID 18356826)
- [the compound binds to and results in increased activity of PPARA protein] which results in decreased expression of PPARGC1A mRNA (PMID 19710929)
- [the compound binds to and results in increased activity of PPARA protein] which results in decreased expression of PPEF2 mRNA (PMID 19710929)
- [the compound binds to and results in increased activity of PPARA protein] which results in decreased expression of PPL mRNA (PMID 19710929)
- [the compound binds to and results in increased activity of PPARA protein] which results in decreased expression of PPP1R12B mRNA (PMID 19710929)
- [the compound binds to and results in increased activity of PPARA protein] which results in decreased expression of PPP1R13B mRNA (PMID 19710929)
- [the compound binds to and results in increased activity of PPARA protein] which results in decreased expression of PPP1R14C mRNA (PMID 19710929)
- [the compound binds to and results in increased activity of PPARA protein] which results in decreased expression of PPP4R4 mRNA (PMID 19710929)
- [the compound binds to and results in increased activity of PPARA protein] which results in decreased expression of PRKCE mRNA (PMID 19710929)
- [the compound binds to and results in increased activity of PPARA protein] which results in decreased expression of PRKG1 mRNA (PMID 19710929)
- [the compound binds to and results in increased activity of PPARA protein] which results in decreased expression of PRLR mRNA (PMID 19710929)
- [the compound binds to and results in increased activity of PPARA protein] which results in decreased expression of PRMT8 mRNA (PMID 19710929)
- [the compound binds to and results in increased activity of PPARA protein] which results in decreased expression of PROP1 mRNA (PMID 19710929)
- [the compound binds to and results in increased activity of PPARA protein] which results in decreased expression of PROS1 mRNA (PMID 19710929)
- [the compound binds to and results in increased activity of PPARA protein] which results in decreased expression of PROZ mRNA (PMID 19710929)
- [the compound binds to and results in increased activity of PPARA protein] which results in decreased expression of PRR16 mRNA (PMID 19710929)
- [the compound binds to and results in increased activity of PPARA protein] which results in decreased expression of PSEN2 mRNA (PMID 19710929)
- [the compound binds to and results in increased activity of PPARA protein] which results in decreased expression of PSMB10 mRNA (PMID 19710929)
- [the compound binds to and results in increased activity of PPARA protein] which results in decreased expression of PSMB9 mRNA (PMID 19710929)
- [the compound binds to and results in increased activity of PPARA protein] which results in decreased expression of PTER mRNA (PMID 19710929)
- [the compound binds to and results in increased activity of PPARA protein] which results in decreased expression of PTGFR mRNA (PMID 19710929)
- [the compound binds to and results in increased activity of PPARA protein] which results in decreased expression of PTH2R mRNA (PMID 19710929)
- [the compound binds to and results in increased activity of PPARA protein] which results in decreased expression of PTPN14 mRNA (PMID 19710929)
- [the compound binds to and results in increased activity of PPARA protein] which results in decreased expression of PTPRE mRNA (PMID 19710929)
- [the compound binds to and results in increased activity of PPARA protein] which results in decreased expression of PTTG1 mRNA (PMID 19710929)
- [the compound binds to and results in increased activity of PPARA protein] which results in decreased expression of PTX3 mRNA (PMID 19710929)
- [the compound binds to and results in increased activity of PPARA protein] which results in decreased expression of QPRT mRNA (PMID 19710929)
- [the compound binds to and results in increased activity of PPARA protein] which results in decreased expression of RAB4B mRNA (PMID 19710929)
- [the compound binds to and results in increased activity of PPARA protein] which results in decreased expression of RALGPS1 mRNA (PMID 19710929)
- [the compound binds to and results in increased activity of PPARA protein] which results in decreased expression of RAPH1 mRNA (PMID 19710929)
- [the compound binds to and results in increased activity of PPARA protein] which results in decreased expression of RASL12 mRNA (PMID 19710929)
- [the compound binds to and results in increased activity of PPARA protein] which results in decreased expression of RASSF7 mRNA (PMID 19710929)
- [the compound binds to and results in increased activity of PPARA protein] which results in decreased expression of RBAK mRNA (PMID 19710929)
- [the compound binds to and results in increased activity of PPARA protein] which results in decreased expression of RBBP8 mRNA (PMID 19710929)
- [the compound binds to and results in increased activity of PPARA protein] which results in decreased expression of RBM15 mRNA (PMID 19710929)
- [the compound binds to and results in increased activity of PPARA protein] which results in decreased expression of RBP1 mRNA (PMID 19710929)
- [the compound binds to and results in increased activity of PPARA protein] which results in decreased expression of RCBTB2 mRNA (PMID 19710929)
- [the compound binds to and results in increased activity of PPARA protein] which results in decreased expression of RCL1 mRNA (PMID 19710929)
- [the compound binds to and results in increased activity of PPARA protein] which results in decreased expression of RELB mRNA (PMID 19710929)
- [the compound binds to and results in increased activity of PPARA protein] which results in decreased expression of RELL1 mRNA (PMID 19710929)
- [the compound binds to and results in increased activity of PPARA protein] which results in decreased expression of RELN mRNA (PMID 19710929)
- [the compound binds to and results in increased activity of PPARA protein] which results in decreased expression of RENBP mRNA (PMID 19710929)
- [the compound binds to and results in increased activity of PPARA protein] which results in decreased expression of RICTOR mRNA (PMID 19710929)
- [the compound binds to and results in increased activity of PPARA protein] which results in decreased expression of RILP mRNA (PMID 19710929)
- [the compound binds to and results in increased activity of PPARA protein] which results in decreased expression of RIMS3 mRNA (PMID 19710929)
- [the compound binds to and results in increased activity of PPARA protein] which results in decreased expression of RIPOR1 mRNA (PMID 19710929)
- [the compound binds to and results in increased activity of PPARA protein] which results in decreased expression of RND1 mRNA (PMID 19710929)
- [the compound binds to and results in increased activity of PPARA protein] which results in decreased expression of RNF141 mRNA (PMID 19710929)
- [the compound binds to and results in increased activity of PPARA protein] which results in decreased expression of RNLS mRNA (PMID 19710929)
- [the compound binds to and results in increased activity of PPARA protein] which results in decreased expression of ROMO1 mRNA (PMID 19710929)
- [the compound binds to and results in increased activity of PPARA protein] which results in decreased expression of ROPN1L mRNA (PMID 19710929)
- [the compound binds to and results in increased activity of PPARA protein] which results in decreased expression of RPA2 mRNA (PMID 19710929)
- [the compound binds to and results in increased activity of PPARA protein] which results in decreased expression of RPL22 mRNA (PMID 19710929)
- [the compound binds to and results in increased activity of PPARA protein] which results in decreased expression of RPS6KA5 mRNA (PMID 19710929)
- [the compound binds to and results in increased activity of PPARA protein] which results in decreased expression of RPS6KB2 mRNA (PMID 19710929)
- [the compound binds to and results in increased activity of PPARA protein] which results in decreased expression of RPS6 mRNA (PMID 19710929)
- [the compound binds to and results in increased activity of PPARA protein] which results in decreased expression of RRAGD mRNA (PMID 19710929)
- [the compound binds to and results in increased activity of PPARA protein] which results in decreased expression of RTP3 mRNA (PMID 19710929)
- [the compound binds to and results in increased activity of PPARA protein] which results in decreased expression of SAA4 mRNA (PMID 19710929)
- [the compound binds to and results in increased activity of PPARA protein] which results in decreased expression of SACS mRNA (PMID 19710929)
- [the compound binds to and results in increased activity of PPARA protein] which results in decreased expression of SC5D mRNA (PMID 19710929)
- [the compound binds to and results in increased activity of PPARA protein] which results in decreased expression of SCARA5 mRNA (PMID 19710929)
- [the compound binds to and results in increased activity of PPARA protein] which results in decreased expression of SCFD1 mRNA (PMID 19710929)
- [the compound binds to and results in increased activity of PPARA protein] which results in decreased expression of SCN11A mRNA (PMID 19710929)
- [the compound binds to and results in increased activity of PPARA protein] which results in decreased expression of SCNN1A mRNA (PMID 19710929)
- [the compound binds to and results in increased activity of PPARA protein] which results in decreased expression of SDC2 mRNA (PMID 19710929)
- [the compound binds to and results in increased activity of PPARA protein] which results in decreased expression of SDC4 mRNA (PMID 19710929)
- [the compound binds to and results in increased activity of PPARA protein] which results in decreased expression of SDF2L1 mRNA (PMID 19710929)
- [the compound binds to and results in increased activity of PPARA protein] which results in decreased expression of SDS mRNA (PMID 19710929)
- [the compound binds to and results in increased activity of PPARA protein] which results in decreased expression of SEC13 mRNA (PMID 19710929)
- [the compound binds to and results in increased activity of PPARA protein] which results in decreased expression of SEC14L4 mRNA (PMID 19710929)
- [the compound binds to and results in increased activity of PPARA protein] which results in decreased expression of SEC16B mRNA (PMID 19710929)
- [the compound binds to and results in increased activity of PPARA protein] which results in decreased expression of SELENOS mRNA (PMID 19710929)
- [the compound binds to and results in increased activity of PPARA protein] which results in decreased expression of SENP7 mRNA (PMID 19710929)
- [the compound binds to and results in increased activity of PPARA protein] which results in decreased expression of SENP8 mRNA (PMID 19710929)
- [the compound binds to and results in increased activity of PPARA protein] which results in decreased expression of SERAC1 mRNA (PMID 19710929)
- [the compound binds to and results in increased activity of PPARA protein] which results in decreased expression of SERPINA10 mRNA (PMID 19710929)
- [the compound binds to and results in increased activity of PPARA protein] which results in decreased expression of SERPINA12 mRNA (PMID 19710929)
- [the compound binds to and results in increased activity of PPARA protein] which results in decreased expression of SERTAD3 mRNA (PMID 19710929)
- [the compound binds to and results in increased activity of PPARA protein] which results in decreased expression of SESN1 mRNA (PMID 19710929)
- [the compound binds to and results in increased activity of PPARA protein] which results in decreased expression of SETMAR mRNA (PMID 19710929)
- [the compound binds to and results in increased activity of PPARA protein] which results in decreased expression of SGK3 mRNA (PMID 19710929)
- [the compound binds to and results in increased activity of PPARA protein] which results in decreased expression of SH2D3C mRNA (PMID 19710929)
- [the compound binds to and results in increased activity of PPARA protein] which results in decreased expression of SH2D4A mRNA (PMID 19710929)
- [the compound binds to and results in increased activity of PPARA protein] which results in decreased expression of SH3BGR mRNA (PMID 19710929)
- [the compound binds to and results in increased activity of PPARA protein] which results in decreased expression of SHMT1 mRNA (PMID 19710929)
- [the compound binds to and results in increased activity of PPARA protein] which results in decreased expression of SIK1 mRNA (PMID 19710929)
- [the compound binds to and results in increased activity of PPARA protein] which results in decreased expression of SIK2 mRNA (PMID 19710929)
- [the compound binds to and results in increased activity of PPARA protein] which results in decreased expression of SIX5 mRNA (PMID 19710929)
- [the compound binds to and results in increased activity of PPARA protein] which results in decreased expression of SLBP mRNA (PMID 19710929)
- [the compound binds to and results in increased activity of PPARA protein] which results in decreased expression of SLC10A1 mRNA (PMID 19710929)
- [the compound binds to and results in increased activity of PPARA protein] which results in decreased expression of SLC10A2 mRNA (PMID 19710929)
- [the compound binds to and results in increased activity of PPARA protein] which results in decreased expression of SLC13A1 mRNA (PMID 18489776)
- [the compound binds to and results in increased activity of PPARA protein] which results in decreased expression of SLC13A2 mRNA (PMID 18489776)
- [the compound binds to and results in increased activity of PPARA protein] which results in decreased expression of SLC16A7 mRNA (PMID 19710929)
- [the compound binds to and results in increased activity of PPARA protein] which results in decreased expression of SLC17A1 mRNA (PMID 19710929)
- [the compound binds to and results in increased activity of PPARA protein] which results in decreased expression of SLC17A3 mRNA (PMID 19710929)
- [the compound binds to and results in increased activity of PPARA protein] which results in decreased expression of SLC18A2 mRNA (PMID 19710929)
- [the compound binds to and results in increased activity of PPARA protein] which results in decreased expression of SLC1A4 mRNA (PMID 19710929)
- [the compound binds to and results in increased activity of PPARA protein] which results in decreased expression of SLC20A1 mRNA (PMID 19710929)
- [the compound binds to and results in increased activity of PPARA protein] which results in decreased expression of SLC22A18 mRNA (PMID 19710929)
- [the compound binds to and results in increased activity of PPARA protein] which results in decreased expression of SLC25A33 mRNA (PMID 19710929)
- [the compound binds to and results in increased activity of PPARA protein] which results in decreased expression of SLC29A1 mRNA (PMID 19710929)
- [the compound binds to and results in increased activity of PPARA protein] which results in decreased expression of SLC2A5 mRNA (PMID 19710929)
- [the compound binds to and results in increased activity of PPARA protein] which results in decreased expression of SLC35A2 mRNA (PMID 19710929)
- [the compound binds to and results in increased activity of PPARA protein] which results in decreased expression of SLC35D2 mRNA (PMID 19710929)
- [the compound binds to and results in increased activity of PPARA protein] which results in decreased expression of SLC37A2 mRNA (PMID 18489776)
- [the compound binds to and results in increased activity of PPARA protein] which results in decreased expression of SLC37A4 mRNA (PMID 19710929)
- [the compound binds to and results in increased activity of PPARA protein] which results in decreased expression of SLC39A14 mRNA (PMID 19710929)
- [the compound binds to and results in increased activity of PPARA protein] which results in decreased expression of SLC39A8 mRNA (PMID 19710929)
- [the compound binds to and results in increased activity of PPARA protein] which results in decreased expression of SLC41A2 mRNA (PMID 19710929)
- [the compound binds to and results in increased activity of PPARA protein] which results in decreased expression of SLC46A3 mRNA (PMID 19710929)
- [the compound binds to and results in increased activity of PPARA protein] which results in decreased expression of SLC4A7 mRNA (PMID 18489776)
- [the compound binds to and results in increased activity of PPARA protein] which results in decreased expression of SLC51B mRNA (PMID 19710929)
- [the compound binds to and results in increased activity of PPARA protein] which results in decreased expression of SLC6A12 mRNA (PMID 19710929)
- [the compound binds to and results in increased activity of PPARA protein] which results in decreased expression of SLC6A18 mRNA (PMID 19710929)
- [the compound binds to and results in increased activity of PPARA protein] which results in decreased expression of SLC7A2 mRNA (PMID 19710929)
- [the compound binds to and results in increased activity of PPARA protein] which results in decreased expression of SLC9B1 mRNA (PMID 19710929)
- [the compound binds to and results in increased activity of PPARA protein] which results in decreased expression of SLCO1A4 mRNA (PMID 19710929)
- [the compound binds to and results in increased activity of PPARA protein] which results in decreased expression of SLFN8 mRNA (PMID 19710929)
- [the compound binds to and results in increased activity of PPARA protein] which results in decreased expression of SLITRK3 mRNA (PMID 19710929)
- [the compound binds to and results in increased activity of PPARA protein] which results in decreased expression of SNX21 mRNA (PMID 19710929)
- [the compound binds to and results in increased activity of PPARA protein] which results in decreased expression of SOCS5 mRNA (PMID 19710929)
- [the compound binds to and results in increased activity of PPARA protein] which results in decreased expression of SOWAHC mRNA (PMID 19710929)
- [the compound binds to and results in increased activity of PPARA protein] which results in decreased expression of SPATA2L mRNA (PMID 19710929)
- [the compound binds to and results in increased activity of PPARA protein] which results in decreased expression of SPATS2L mRNA (PMID 19710929)
- [the compound binds to and results in increased activity of PPARA protein] which results in decreased expression of SPCS3 mRNA (PMID 19710929)
- [the compound binds to and results in increased activity of PPARA protein] which results in decreased expression of SPINK1 mRNA (PMID 19710929)
- [the compound binds to and results in increased activity of PPARA protein] which results in decreased expression of SPON1 mRNA (PMID 19710929)
- [the compound binds to and results in increased activity of PPARA protein] which results in decreased expression of SPSB2 mRNA (PMID 19710929)
- [the compound binds to and results in increased activity of PPARA protein] which results in decreased expression of SPTA1 mRNA (PMID 19710929)
- [the compound binds to and results in increased activity of PPARA protein] which results in decreased expression of SRD5A2 mRNA (PMID 19710929)

Compound: pirinixic acid (MeSH C006253)
